# hsa-let-7f-5p

Organism: Homo sapiens
Source: miRTarBase
Content: experimentally tested microRNA to target interactions; genes are those of the organism named

Repressed targets with strong evidence (18):
- AGO1 (argonaute RISC component 1): Immunohistochemistry, Immunoprecipitaion, Luciferase reporter assay, Northern blot, qRT-PCR, Western blot (site GAAGGCAGAACGCTGTTACCTCA); Immunohistochemistry, Immunoprecipitaion, Luciferase reporter assay, Northern blot, qRT-PCR, Western blot; PMID 23426184
- CCL7 (C-C motif chemokine ligand 7): Luciferase reporter assay (site AUGCUCCUCCCUUCUCUACC U CA); PMID 22894925
- CCND1 (cyclin D1): Luciferase reporter assay (site GUUGCUGUUUCACAAUACCUCAU); PMID 22894925
- COPS6 (COP9 signalosome subunit 6): Western blot; PMID 21530537
- COPS8 (COP9 signalosome subunit 8): Western blot; PMID 21530537
- CYP19A1 (cytochrome P450 family 19 subfamily A member 1): Luciferase reporter assay (site UAUUUUUUAAUCCUACCUCA); PMID 22407818
- DYRK2 (dual specificity tyrosine phosphorylation regulated kinase 2): Luciferase reporter assay (site GUAUUUGUAAAAAUUUACCUCAA); PMID 22894925
- EDN1 (endothelin 1): PAR-CLIP, luciferasereporterassay, qrt-pcr; PMID 33314303
- ELF4 (E74 like ETS transcription factor 4): Luciferase reporter assay (site AUCCACUUGACCUAACUAC CUCC); PMID 22894925
- GPS1 (G protein pathway suppressor 1): Western blot; PMID 21530537
- IL13 (interleukin 13): Luciferase reporter assay, Reporter assay;Other (site cuguguacagaauucugcuaccuca); PMID 21616524
- IL6 (interleukin 6): ELISA, Luciferase reporter assay (site UGGAAAGUGUAGGCUUACCUCAA); PMID 26810534
- KLK10 (kallikrein related peptidase 10): qRT-PCR, Luciferase reporter assay; ELISA, Luciferase reporter assay, qRT-PCR; PMID 20354523, 18627289
- KLK6 (kallikrein related peptidase 6): ELISA, Luciferase reporter assay, qRT-PCR; PMID 18627289
- MYH9 (myosin heavy chain 9): Immunohistochemistry, Luciferase reporter assay, qRT-PCR, Western blot (site 5'UGCUCUUUGCAAUCACACGUGGGUGACCUCAC3'); PMID 21533124
- POSTN (periostin): Flow, Luciferase reporter assay, qRT-PCR, Western blot; PMID 25735962
- PRDM1 (PR/SET domain 1): Immunohistochemistry, Luciferase reporter assay, qRT-PCR, Western blot (site UGUUCAACAACAGUUACCUCA); PMID 20651244
- SOCS3 (suppressor of cytokine signaling 3): Luciferase reporter assay (site UUUUCCUACUCAUACUAUACCUUCC); PMID 22894925

Tested and not found to be a functional target (2):
- SLC5A5 (solute carrier family 5 member 5): qRT-PCR; PMID 19956384
- MPL (MPL proto-oncogene, thrombopoietin receptor): Luciferase reporter assay; PMID 20445018

Weak evidence from CLASH, PMID 23622248 (61):
ATR EIF3C MSL3 ALDH7A1 HMGA2 CCNB2 ARID3B ATL1 CNEP1R1 TSPAN3 ARMC8 BCOR ATP5F1B NUDT4 SART3 MT-ND4 SLC25A12 GBF1 ANP32CP SMARCC1 GTF2E1 YWHAQ ATXN2L HNRNPUL1 LRIG3
SP1 SF3A1 ARL6IP1 CAPRIN2 TAB2 NARS1 ROR2 UBAP2 USP45 ZC3H18 GLUL USP2 MTSS2 CEP170B CCNG1 ATP2A2 SNRPC ZNF280B UBAP2L SPTBN5 EDA RABEP1 HNRNPA2B1 SLC33A1 LARP1
ELOA ASTE1 IGF2BP1 MEF2D ASCC3 BAZ1B THOC5 CNOT8 MT-ND5 YARS2 DYNC1LI2

Weak evidence from HITS-CLIP, PMID 19536157 (2):
NAP1L1, PAFAH2

Weak evidence from HITS-CLIP, PMID 23313552 (16):
FPR1, CTPS1, AMD1, ZNF417, DNAJC28, ZNF799, KIAA1328, IPO9, NHLRC2, CHTOP, ZNF443, ATXN2, ADH5, POLR3D, PRSS22, EDEM3

Weak evidence from HITS-CLIP, PMID 23706177 (23):
ARL8B, PHACTR4, COX6B1, PRIM2, ZFAND4, RAB19, DTX3L, DNAH9, SLC19A3, RFC2, INTS7, EIF4A3, ITGA3, MTX3, SLC38A7, CPA4, ZNF578, ZNF584, BRI3BP, ZNF738, CDKAL1, STAT2, SAR1A

Weak evidence from HITS-CLIP, PMID 23824327 (3):
- FMO4 (flavin containing dimethylaniline monoxygenase 4)
- RWDD1 (RWD domain containing 1)
- ZNF556 (zinc finger protein 556)

Weak evidence from Microarray, PMID 22942087 (8):
ACTR10, B4GAT1, CALM1, FARP1, FZD4, GALC, PDGFB, TGFBR1

Weak evidence from PAR-CLIP, PMID 20371350 (16):
- ABHD17C (abhydrolase domain containing 17C, depalmitoylase)
- BACH1 (BTB domain and CNC homolog 1)
- C1orf21 (chromosome 1 open reading frame 21)
- CALU (calumenin)
- E2F6 (E2F transcription factor 6)
- EMILIN2 (elastin microfibril interfacer 2)
- GNG5 (G protein subunit gamma 5)
- GOLGA4 (golgin A4)
- PARP16 (poly(ADP-ribose) polymerase family member 16)
- PEG10 (paternally expressed 10)
- SURF4 (surfeit 4)
- TGOLN2 (trans-golgi network protein 2)
- THYN1 (thymocyte nuclear protein 1)
- TRIM71 (tripartite motif containing 71)
- VCF1 (VCP nuclear cofactor family member 1)
- ZBTB37 (zinc finger and BTB domain containing 37)

Weak evidence from PAR-CLIP, PMID 21572407 (47):
- ZNF200 (zinc finger protein 200)
- ECHDC1 (ethylmalonyl-CoA decarboxylase 1)
- PRORP (protein only RNase P catalytic subunit)
- ZNF611 (zinc finger protein 611)
- ASPNAT (aspartate N-acetyltransferase)
- MCF2L2 (MCF.2 cell line derived transforming sequence-like 2)
- ZNF460 (zinc finger protein 460)
- CBX5 (chromobox 5)
- COLEC12 (collectin subfamily member 12)
- PEX11B (peroxisomal biogenesis factor 11 beta)
- DUSP1 (dual specificity phosphatase 1)
- DNAL1 (dynein axonemal light chain 1)
- SUOX (sulfite oxidase)
- PMPCA (peptidase, mitochondrial processing subunit alpha)
- PGRMC1 (progesterone receptor membrane component 1)
- EPHA4 (EPH receptor A4)
- ACTA1 (actin alpha 1, skeletal muscle)
- PLEKHA3 (pleckstrin homology domain containing A3)
- SALL3 (spalt like transcription factor 3)
- HAND1 (heart and neural crest derivatives expressed 1)
- TXLNA (taxilin alpha)
- USP38 (ubiquitin specific peptidase 38)
- PM20D2 (peptidase M20 domain containing 2)
- CCNT2 (cyclin T2)
- AKAP8 (A-kinase anchoring protein 8)
- RRM2 (ribonucleotide reductase regulatory subunit M2)
- RAD18 (RAD18 E3 ubiquitin protein ligase)
- CDV3 (CDV3 homolog)
- RBM12B (RNA binding motif protein 12B)
- NAA30 (N-alpha-acetyltransferase 30, NatC catalytic subunit)
- ADIPOR2 (adiponectin receptor 2)
- FBXL20 (F-box and leucine rich repeat protein 20)
- UBXN2B (UBX domain protein 2B)
- ARIH1 (ariadne RBR E3 ubiquitin protein ligase 1)
- TXLNG (taxilin gamma)
- MSI2 (musashi RNA binding protein 2)
- C19orf47 (chromosome 19 open reading frame 47)
- MAPK6 (mitogen-activated protein kinase 6)
- ZNF264 (zinc finger protein 264)
- IGF2BP3 (insulin like growth factor 2 mRNA binding protein 3)
- MXD1 (MAX dimerization protein 1)
- HASPIN (histone H3 associated protein kinase)
- SLC16A9 (solute carrier family 16 member 9)
- TGFBR3 (transforming growth factor beta receptor 3)
- FAM222B (family with sequence similarity 222 member B)
- PDZD8 (PDZ domain containing 8)
- BEND4 (BEN domain containing 4)

Weak evidence from PAR-CLIP, PMID 22012620 (5):
LEFTY1, OPRL1, RRAD, SOD2, WASL

Weak evidence from PAR-CLIP, PMID 22100165 (6):
ANKRD46, ATP6V1G1, COXFA4P1, FMNL3, KIF27, ZNF774

Weak evidence from PAR-CLIP, PMID 22291592 (4):
- SLC12A7 (solute carrier family 12 member 7)
- SNX17 (sorting nexin 17)
- TBC1D19 (TBC1 domain family member 19)
- PLEKHO1 (pleckstrin homology domain containing O1)

Weak evidence from PAR-CLIP, PMID 23446348 (27):
- AK4 (adenylate kinase 4)
- C1orf210 (chromosome 1 open reading frame 210)
- CD59 (CD59 molecule (CD59 blood group))
- COIL (coilin)
- DIABLO (diablo IAP-binding mitochondrial protein)
- DNA2 (DNA replication helicase/nuclease 2)
- DVL3 (dishevelled segment polarity protein 3)
- ESPL1 (extra spindle pole bodies like 1, separase)
- FBXW2 (F-box and WD repeat domain containing 2)
- FERRY3 (FERRY endosomal RAB5 effector complex subunit 3)
- FIGN (fidgetin, microtubule severing factor)
- FZD9 (frizzled class receptor 9)
- IGDCC4 (immunoglobulin superfamily DCC subclass member 4)
- IKZF3 (IKAROS family zinc finger 3)
- NCKIPSD (NCK interacting protein with SH3 domain)
- NUP155 (nucleoporin 155)
- ONECUT2 (one cut homeobox 2)
- PPP2R2A (protein phosphatase 2 regulatory subunit Balpha)
- RDX (radixin)
- SMC1A (structural maintenance of chromosomes 1A)
- STK4 (serine/threonine kinase 4)
- TRMO (tRNA methyltransferase O)
- TSLIG1 (tRNA splicing ligase complex subunit 1)
- YOD1 (YOD1 deubiquitinase)
- ZCCHC3 (zinc finger CCHC-type containing 3)
- ZNF566 (zinc finger protein 566)
- ZNF644 (zinc finger protein 644)

Weak evidence from PAR-CLIP, PMID 23592263 (91):
TUBB2A, HMGA1, RNF144B, KCTD21, LYN, ATG9A, RHD, ABT1, OTULINL, NUCB2, PLXND1, MEIS3P1, FXN, MDM4, ZBTB5, NAA20, MAP2K7, KREMEN1, AHR, GRPEL2, ACOT9, COL8A1, TNFSF9, AP1S1, FAM43A,
PCGF3, SOCS1, AREL1, POLR2D, ATG12, MTUS1, OPA3, KIAA0930, QDPR, TMED5, RAB40C, H2BC12, ZC3HAV1L, PMAIP1, LIMD2, NKAPD1, HERPUD1, ZNF587, NOA1, ZNF8, PLAGL2, AHCYL2, LRRC20, RIMOC1, FNDC3A,
ICOSLG, ATP6V1F, ARID3A, MRPL12, SLC11A2, MLLT10, CEP120, RRM1, VCL, PPP1R15B, ZNF28, PGM2L1, ATXN7L3B, YWHAZ, TSC22D2, SYNJ2BP, EIF4G2, ATXN7L3, C19orf53, GABPB1, KLHDC8B, C1RL, SACK1G, YAE1, IFNLR1,
SLC20A1, RABL2A, TMTC3, NR6A1, GLO1, IGF1R, BZW1, NOM1, PDP2, CRY2, THEM6, MIEF1, POFUT3, DISC1, RABL2B, EFHD2

Weak evidence from PAR-CLIP, PMID 24398324 (28):
- ACER2 (alkaline ceramidase 2)
- CELF1 (CUGBP Elav-like family member 1)
- CEP135 (centrosomal protein 135)
- CLDN12 (claudin 12)
- GGA3 (golgi associated, gamma adaptin ear containing, ARF binding protein 3)
- H2BC5 (H2B clustered histone 5)
- KMT2D (lysine methyltransferase 2D)
- KPNA5 (karyopherin subunit alpha 5)
- MBD2 (methyl-CpG binding domain protein 2)
- MFSD8 (major facilitator superfamily domain containing 8)
- NCOA3 (nuclear receptor coactivator 3)
- NHLRC3 (NHL repeat containing 3)
- NSD1 (nuclear receptor binding SET domain protein 1)
- PDE12 (phosphodiesterase 12)
- PLCG2 (phospholipase C gamma 2)
- RAB11FIP4 (RAB11 family interacting protein 4)
- RBFOX2 (RNA binding fox-1 homolog 2)
- RNF44 (ring finger protein 44)
- RNFT1 (ring finger protein, transmembrane 1)
- SDR42E1 (short chain dehydrogenase/reductase family 42E, member 1)
- SEMA4C (semaphorin 4C)
- SLC10A7 (solute carrier family 10 member 7)
- SLC5A6 (solute carrier family 5 member 6)
- SMARCAD1 (SNF2 related chromatin remodeling ATPase with DExD box 1)
- SMCR8 (SMCR8-C9orf72 complex subunit)
- STRN (striatin)
- SUMO1 (small ubiquitin like modifier 1)
- THBS1 (thrombospondin 1)

Weak evidence from PAR-CLIP, PMID 26701625 (26):
GPAT4, CXCL8, RHBDF2, TUBB4A, POTEM, KIAA1143, PBX2, SYT1, TRAPPC10, FNDC9, TOMM40L, GATM, MYO18A, POLL, MARCKSL1, DYRK3, CASTOR2, MARS2, PDLIM5, MIDN, ERO1A, ZNF609, POTEG, CRX, PLD3,
SOCS7

Weak evidence from PAR-CLIP, PMID 27292025 (9):
- AQP6 (aquaporin 6)
- STX3 (syntaxin 3)
- IL6R (interleukin 6 receptor)
- PRR5-ARHGAP8 (PRR5-ARHGAP8 readthrough)
- MAGEA3 (MAGE family member A3)
- TMED4 (transmembrane p24 trafficking protein 4)
- USP47 (ubiquitin specific peptidase 47)
- MAGEA6 (MAGE family member A6)
- MAGEA12 (MAGE family member A12)

Weak evidence from qRT-PCR, PMID 19956384 (4):
- CDKN1A (cyclin dependent kinase inhibitor 1A)
- MYC (MYC proto-oncogene, bHLH transcription factor)
- NKX2-1 (NK2 homeobox 1)
- TG (thyroglobulin)

Weak evidence from qRT-PCR, PMID 24405266 (1):
HDAC2
